A KEGG ortholog group

Functional classification
* KEGG Orthology (KO) > Brite Hierarchies > Protein families: genetic information processing > Transcription factors
* Transcription factors > Eukaryotic type > Basic helix-loop-helix (bHLH) > HLH domain only

The ortholog described above: transcription factor FAMA
KEGG ortholog K26213
Symbol: FAMA

Genes in model organisms
* Arabidopsis thaliana (thale cress): FMA
* Oryza sativa japonica (Japanese rice): 107276551

References
* Ohashi-Ito K and Bergmann DC. Arabidopsis FAMA controls the final proliferation/differentiation switch during stomatal development. Plant Cell 18:2493-505 (2006) PMID:17088607
